Zinc finger protein GLI3 (gene GLI3, UniProt P10071, HMDBP02644, locus 7p13)

Organism: Homo sapiens
Location: Nucleus
General function: Involved in zinc ion binding
Specific function: Plays a role in limb and brain development. Implicated in the transduction of SHH signal

Associated metabolites
Zinc

Gene Ontology
Component: intracellular; cell part
Function: nucleic acid binding; ion binding; zinc ion binding; cation binding; metal ion binding; binding; transition metal ion binding

References
PMID 15489334, PMID 17081983, PMID 19413330, PMID 16959974, PMID 12690205, PMID 12853948, PMID 2118997, PMID 10441342, PMID 2850480, PMID 9302279, PMID 10441570, PMID 12414818, PMID 12794692